MNXR103364: Pyridoxine exchange

Reaction: pyridoxine [side 1] = pyridoxine [side 2]
Mass and charge balanced. Transport between compartments.

The same reaction in each source database:
- BiGG EX_pydxn_e (Pyridoxine exchange): Pyridoxine [model boundary] = Pyridoxine [extracellular]
- BiGG PYDXNtex (Pyridoxine transport via diffusion (extracellular)): Pyridoxine [periplasm] = Pyridoxine [extracellular]
- BiGG PYDXNtpp (Pyridoxine import): Pyridoxine [cytosol] = Pyridoxine [periplasm]
- BiGG PYDXNtr (Pyridoxine transport via diffusion): Pyridoxine [cytosol] = Pyridoxine [extracellular]
- BiGG SK_pydxn_c (Sink pydxn): Pyridoxine [model boundary] = Pyridoxine [cytosol]
- MetaCyc TRANS-RXN0-205: pyridoxine [outside] => pyridoxine [inside]
- Rhea 28470: pyridoxine(in) = pyridoxine(out)
- ModelSEED rxn13097 (vitamin B6 transport (Plasma membrane); TRANS-RXN0-205.cp; TRANS-RXNBWI-15.ce; Vitamin B6 transporter TPN1; vitamin B6 transport): Pyridoxol [outside] = Pyridoxol [inside]
- ModelSEED rxn29112 (TRANS-RXN0-205.cp; Vitamin B6 transporter TPN1; vitamin B6 transport): Pyridoxol [outside] = Pyridoxol [inside]
- ModelSEED rxn32339 (vitamin B6 transport (Plastid membrane); TRANS-RXN0-205.cp; TRANS-RXNBWI-16.cd; Vitamin B6 transporter TPN1; vitamin B6 transport): Pyridoxol [outside] = Pyridoxol [inside]
- VMH PYDXNtex: Pyridoxine [extracellular] => Pyridoxine [periplasm]
- VMH PYDXNtr: Pyridoxine [extracellular] => Pyridoxine [cytosol]
- VMH PYDXNtrpp: Pyridoxine [periplasm] => Pyridoxine [cytosol]
